iSF_1195: Glycolysis/Gluconeogenesis
Organism: Shigella flexneri 2a str. 301
22 reactions and 32 genes.

reaction | equation | compartment | EC | gene rule | PMID
ENO: Enolase | D-Glycerate 2-phosphate <-> H2O + Phosphoenolpyruvate | cytosol | 4.2.1.11 | eno | -
PYK: Pyruvate kinase | ADP + H+ + Phosphoenolpyruvate -> ATP + Pyruvate | cytosol | 2.7.1.40 | pykA or pykF | -
PDH: Pyruvate dehydrogenase | CoA + NAD+ + Pyruvate -> Acetyl-CoA + CO2 + NADH | cytosol | 1.8.1.4, 1.2.1.51, 1.2.4.1, 2.3.1.12 | aceE and aceF and lpdA | -
PPS: Phosphoenolpyruvate synthase | ATP + H2O + Pyruvate -> AMP + 2 H+ + Phosphoenolpyruvate + Phosphate | cytosol | 2.7.9.2 | ppsA | -
G1PPpp: Glucose-1-phosphatase | D-Glucose 1-phosphate + H2O -> D-Glucose + Phosphate | periplasm | 3.1.3.10 | agp | -
PGM: Phosphoglycerate mutase | D-Glycerate 2-phosphate <-> 3-Phospho-D-glycerate | cytosol | 5.4.2.1, 5.4.2.11, 5.4.2.12 | yibO or gpmB or gpmA | -
PGK: Phosphoglycerate kinase | 3-Phospho-D-glycerate + ATP <-> 3-Phospho-D-glyceroyl phosphate + ADP | cytosol | 2.7.2.3 | pgk | -
GAPD: Glyceraldehyde-3-phosphate dehydrogenase | Glyceraldehyde 3-phosphate + NAD+ + Phosphate <-> 3-Phospho-D-glyceroyl phosphate + H+ + NADH | cytosol | 1.2.1.12, 1.2.1.59 | gapA | -
F6PA: Fructose 6-phosphate aldolase | D-Fructose 6-phosphate <-> Dihydroxyacetone + Glyceraldehyde 3-phosphate | cytosol | 4.1.2 | mipB or SF4024 | -
FBA: Fructose-bisphosphate aldolase | D-Fructose 1,6-bisphosphate <-> Dihydroxyacetone phosphate + Glyceraldehyde 3-phosphate | cytosol | 4.1.2.13 | SF2159 or SF1450 or fba | -
TPI: Triose-phosphate isomerase | Dihydroxyacetone phosphate <-> Glyceraldehyde 3-phosphate | cytosol | 5.3.1.1 | tpiA | -
FBP: Fructose-bisphosphatase | D-Fructose 1,6-bisphosphate + H2O -> D-Fructose 6-phosphate + Phosphate | cytosol | 3.1.3.11 | glpX or fbp or yggF | -
PGI: Glucose-6-phosphate isomerase | D-Glucose 6-phosphate <-> D-Fructose 6-phosphate | cytosol | 5.3.1.9 | pgi | -
PFK: Phosphofructokinase | ATP + D-Fructose 6-phosphate -> ADP + D-Fructose 1,6-bisphosphate + H+ | cytosol | 2.7.1.11 | pfkA or pfkB | -
G6PP: Glucose-6-phosphate phosphatase | D-Glucose 6-phosphate + H2O -> D-Glucose + Phosphate | cytosol | 3.1.3.9, 3.1.3.58 | SF0772 | -
HEX1: Hexokinase (D-glucose:ATP) | ATP + D-Glucose -> ADP + D-Glucose 6-phosphate + H+ | cytosol | 2.7.1.1, 2.7.1.2 | glk | -
GLCP: Glycogen phosphorylase | Glycogen + Phosphate -> D-Glucose 1-phosphate | cytosol | - | malP | -
GLGC: Glucose-1-phosphate adenylyltransferase | ATP + D-Glucose 1-phosphate + H+ -> ADPglucose + Diphosphate | cytosol | 2.7.7.27 | glgC | -
GLCS1: Glycogen synthase (ADPGlc) | ADPglucose -> ADP + Glycogen + H+ | cytosol | 2.4.1.21 | glgA | -
GLBRAN2: 1,4-alpha-glucan branching enzyme (glycogen -> bglycogen) | Glycogen -> Branching glycogen | cytosol | 2.4.1.18 | glgB | -
GLCP2: Glycogen phosphorylase | Branching glycogen + Phosphate -> D-Glucose 1-phosphate | cytosol | 2.4.1.1 | malP | -
GLDBRAN2: Glycogen debranching enzyme (bglycogen -> glycogen) | Branching glycogen -> Glycogen | cytosol | 2.4.1.18 | glgX | -

Genes: eno, mipB, SF4024, SF2159, SF1450, fba, glpX, fbp, yggF, agp, SF0772, malP, glgA, gapA, glgX, glgC, glgB, glk, pgi, pgk, yibO, gpmB, gpmA, aceE, aceF, lpdA, pfkA, pfkB, ppsA, pykA, pykF, tpiA